Automatic matches of the figure's words to Homo sapiens gene names (unchecked): NRG1, ERBB2, IGFBP1, IGFBP4, EGFR, SDC4, IGF1R, CD74, ALK, EML4, TFG, KRAS, LAT2
Automatic matches of the figure's words to Mus musculus gene names (unchecked): Nrg1, Erbb2, Igfbp1, Igfbp4, Egfr, Sdc4, Igf1r, Cd74, Alk, Eml4, Tfg, Kras, ras, Lat2, Apk

Caption: Resistant mechanisms of TKIs in target therapies of NSCLC. EGFR/ALK mutations, bypass mechanisms such as MET/ERBB2 amplification, NRG1 fusion, IGF1R activation, and EGFR translocation-induced Hippo pathway inhibition result in the activation of their downstream pathways, such as PI3K/AKT/mTOR and RAS/RAF/ERK/MAPK, which directly confer TKI resistance. TKI, tyrosine kinase inhibitor; NSCLC, non-small-cell lung cancer; EGFR, epidermal growth factor receptor; ALK, anaplastic lymphoma kinase; NRG1, neuregulin 1; IGF1R, insulin-like growth factor 1 receptor; KRAS, Kirsten rat sarcoma; YAP, Yes-associated protein; TAZ, transcriptional coactivator with the PDZ-binding motif.
Paper: Frontiers of ctDNA, targeted therapies, and immunotherapy in non-small-cell lung cancer. Chennianci Zhu, et al. Transl Lung Cancer Res. 2020 Feb;9(1):111-138. PMC7082279, F1
Pathway figure: Resistant mechanisms of TKIs in target therapies of NSCLC
